VTC3 (SGD:S000005940)
GO-CAM causal activity model. Organism: Saccharomyces cerevisiae S288C.

Annotated activities:
- VTC3 has calmodulin binding [direct assay: PMID 17079729]
- VTC3 acts in vacuolar transport [direct assay: PMID 17079729]
- VTC3 acts in polyphosphate metabolic process [mutant phenotype: PMID 11102525]
- VTC3 acts in microautophagy [mutant phenotype: PMID 17079729]
- VTC3 acts in vacuole fusion, non-autophagic [mutant phenotype: PMID 11823419]
Other statements:
- VTC3 (located in endoplasmic reticulum) [direct assay: PMID 17079729]
- VTC3 (located in fungal-type vacuole membrane) [direct assay: PMID 11102525]
- VTC3 (part of vacuolar transporter chaperone complex) [physical interaction: PMID 11823419]